L-histidine biosynthesis in Prochlorococcus marinus (strain MIT 9211)

Class: Amino-acid biosynthesis

Sub-pathway: L-histidine from 5-phospho-alpha-D-ribose 1-diphosphate
Step 1 of 9: ATP phosphoribosyltransferase, gene hisG (P9211_05631), UniProt A9BEI4, EC 2.4.2.17
  1-(5-phospho-beta-D-ribosyl)-ATP + diphosphate = 5-phospho-alpha-D-ribose 1-diphosphate + ATP [RHEA:18473]
  Location: Cytoplasm
  Evidence for the pathway: by sequence model
Step 1 of 9: ATP phosphoribosyltransferase regulatory subunit, gene hisZ (P9211_08611), UniProt A9BAD0
  Location: Cytoplasm
  Function: Required for the first step of histidine biosynthesis. May allow the feedback regulation of ATP phosphoribosyltransferase activity by histidine.
  Evidence for the pathway: by sequence model
Step 4 of 9: 1-(5-phosphoribosyl)-5-[(5-phosphoribosylamino)methylideneamino] imidazole-4-carboxamide isomerase, gene hisA (P9211_09651), UniProt A9BAN4, EC 5.3.1.16
  1-(5-phospho-beta-D-ribosyl)-5-[(5-phospho-beta-D-ribosylamino)methylideneamino]imidazole-4-carboxamide = 5-[(5-phospho-1-deoxy-D-ribulos-1-ylimino)methylamino]-1-(5-phospho-beta-D-ribosyl)imidazole-4-carboxamide [RHEA:15469]
  Location: Cytoplasm
  Evidence for the pathway: by sequence model
Step 5 of 9: Imidazole glycerol phosphate synthase subunit HisF, gene hisF (P9211_04261), UniProt A9BE47, EC 4.3.2.10
  5-[(5-phospho-1-deoxy-D-ribulos-1-ylimino)methylamino]-1-(5-phospho-beta-D-ribosyl)imidazole-4-carboxamide + L-glutamine = D-erythro-1-(imidazol-4-yl)glycerol 3-phosphate + 5-amino-1-(5-phospho-beta-D-ribosyl)imidazole-4-carboxamide + L-glutamate + H(+) [RHEA:24793]
  Location: Cytoplasm
  Function: IGPS catalyzes the conversion of PRFAR and glutamine to IGP, AICAR and glutamate. The HisF subunit catalyzes the cyclization activity that produces IGP and AICAR from PRFAR using the ammonia provided by the HisH subunit.
  Evidence for the pathway: by sequence model
Step 5 of 9: Imidazole glycerol phosphate synthase subunit HisH, gene hisH (P9211_11301), UniProt A9BB49, EC 4.3.2.10, 3.5.1.2
  5-[(5-phospho-1-deoxy-D-ribulos-1-ylimino)methylamino]-1-(5-phospho-beta-D-ribosyl)imidazole-4-carboxamide + L-glutamine = D-erythro-1-(imidazol-4-yl)glycerol 3-phosphate + 5-amino-1-(5-phospho-beta-D-ribosyl)imidazole-4-carboxamide + L-glutamate + H(+) [RHEA:24793]
  L-glutamine + H2O = L-glutamate + NH4(+) [RHEA:15889]
  Location: Cytoplasm
  Evidence for the pathway: by sequence model
Step 6 of 9: Imidazoleglycerol-phosphate dehydratase, gene hisB (P9211_03081), UniProt A9BDS9, EC 4.2.1.19
  D-erythro-1-(imidazol-4-yl)glycerol 3-phosphate = 3-(imidazol-4-yl)-2-oxopropyl phosphate + H2O [RHEA:11040]
  Location: Cytoplasm
  Evidence for the pathway: by sequence model
